Organism: Homo sapiens
Source: CORUM
Cell line: HL60, HeLa and K562 cells
Purification: electrophoretic mobility shift assay
Reference: PMID 10403381

Subunits (2):
- MSH6 (mutS homolog 6): DNA mismatch repair protein Msh6
- MSH2 (mutS homolog 2): DNA mismatch repair protein Msh2

Complex: MutSalpha complex
The MutSalpha complex complex binds to mismatched nucleotides only in the ADP-bound form. (PMID:9428522)
Synonyms: MSH2-MSH6 complex
Functions: nucleus; DNA repair; mismatch repair; DNA damage response
